Drug group: Vonoprazan
KEGG drug group DG03104

Class
* Gastrointestinal agent
* DG01975 Agents for peptic ulcer
* DG01646 Proton pump inhibitor (PPI)
* Metabolizing enzyme substrate
* DG02919 CYP2B6 substrate
* DG01639 CYP2C19 substrate
* DG01644 CYP2D6 substrate
* DG01633 CYP3A/CYP3A4 substrate
* DG02913 CYP3A4 substrate

Members
* Vonoprazan (USAN/INN)  Vonoprazan fumarate (JAN/USAN) <JP/US>
